aromatic biogenic amine degradation (bacteria) (MetaCyc pathway; reactions matched in BKMS-react)

- octopamine dehydratase (EC 4.2.1.87); synephrine dehydratase (EC 4.2.1.88): 1-(4-hydroxyphenyl)-2-aminoethanol = (4-hydroxyphenyl)acetaldehyde + NH3
   note: natural substrates
   ids: KEGG R03358; MetaCyc OCTOPAMINE-DEHYDRATASE-RXN; BRENDA BR48336
- synephrine dehydratase (EC 4.2.1.88): (R)-synephrine = (4-hydroxyphenyl)acetaldehyde + methylamine
   note: multi-step reaction   possibly intermediate(s); natural substrates, multi-step reaction
   ids: KEGG R03359; MetaCyc SYNEPHRINE-DEHYDRATASE-RXN; BRENDA BR48337,BS363366
-  (EC 1.4.3); primary-amine oxidase (EC 1.4.3.21) [Homo sapiens AOC2, AOC3, MAOA, MAOB; Mus musculus Aoc2, Aoc3, Maoa, Maob; Escherichia coli K-12 tynA; Arabidopsis thaliana At1g31672, AO1, CuAOalpha2, CuAOalpha3, CuAOgamma1, CuAOgamma2, CuAOzeta]; diamine oxidase (EC 1.4.3.22) [Homo sapiens AOC1; Mus musculus Aoc1]; monoamine oxidase (EC 1.4.3.4) [Homo sapiens MAOA, MAOB; Mus musculus Maoa, Maob]; aralkylamine dehydrogenase (azurin) (EC 1.4.9.2): 2-(3,4-dihydroxyphenyl)-ethylamine + H2O + O2 = 3,4-dihydroxyphenylacetaldehyde + NH3 + H2O2
   note: natural substrates
   ids: KEGG R04300; MetaCyc RXN6666-4; SABIO-RK 4000; BRENDA BS259112
-  (EC 1.4.3); putrescine oxidase (EC 1.4.3.10); primary-amine oxidase (EC 1.4.3.21) [Homo sapiens AOC2, AOC3, MAOA, MAOB; Mus musculus Aoc2, Aoc3, Maoa, Maob; Escherichia coli K-12 tynA; Arabidopsis thaliana At1g31672, AO1, CuAOalpha2, CuAOalpha3, CuAOgamma1, CuAOgamma2, CuAOzeta]; diamine oxidase (EC 1.4.3.22) [Homo sapiens AOC1; Mus musculus Aoc1]; monoamine oxidase (EC 1.4.3.4) [Homo sapiens MAOA, MAOB; Mus musculus Maoa, Maob]; aralkylamine dehydrogenase (azurin) (EC 1.4.9.2): tyramine + H2O + O2 = 4-hydroxyphenylethanal + NH3 + H2O2
   note: natural substrates
   ids: KEGG R02382; MetaCyc RXN-5821; SABIO-RK 2326; BRENDA BS259130
- aralkylamine dehydrogenase (azurin) (EC 1.4.9.2);  (EC 1.4.99): tyramine + acceptor + H2O = 4-hydroxyphenylacetaldehyde + NH3 + reduced acceptor
   note: natural substrates
   ids: MetaCyc RXN-15198; SABIO-RK 12151; BRENDA BS261196
- aryl-aldehyde dehydrogenase (EC 1.2.1.29); aldehyde dehydrogenase (NAD+) (EC 1.2.1.3) [Homo sapiens ALDH1A1, ALDH1B1, ALDH3A2, ALDH3B2, ALDH7A1, ALDH9A1, ALDH2; Mus musculus Aldh1a1, Aldh1a7, Aldh1b1, Aldh3a2, Aldh3b2, Aldh3b3, Aldh7a1, Aldh9a1, Aldh2; Saccharomyces cerevisiae S288C ALD2, ALD3, HFD1; Arabidopsis thaliana ALDH22A1, ALDH2B4, ALDH2B7, ALDH2C4, ALDH3F1, ALDH3H1, ALDH3I1, ALDH7B4; Bacillus subtilis subsp. subtilis str. 168 ywdH, aldX, dhaS, aldY]; phenylacetaldehyde dehydrogenase (EC 1.2.1.39) [Escherichia coli K-12 feaB]; 4-trimethylammoniobutyraldehyde dehydrogenase (EC 1.2.1.47) [Homo sapiens ALDH9A1; Mus musculus Aldh9a1; Arabidopsis thaliana ALDH10A8, ALDH10A9]; aldehyde dehydrogenase [NAD(P)+] (EC 1.2.1.5) [Homo sapiens ALDH3A1, ALDH3B1; Mus musculus Aldh3a1, Aldh3b1; Saccharomyces cerevisiae S288C ALD4]: 3,4-dihydroxyphenylacetaldehyde + NAD+ + H2O = 3,4-dihydroxyphenylacetate + NADH + H+
   note: NADP+ (see R03302); natural substrates
   ids: KEGG R03300; MetaCyc RXN6666-5; SABIO-RK 3118; BRENDA BS231527
- aryl-aldehyde dehydrogenase (EC 1.2.1.29); aldehyde dehydrogenase (NAD+) (EC 1.2.1.3) [Homo sapiens ALDH1A1, ALDH1B1, ALDH3A2, ALDH3B2, ALDH7A1, ALDH9A1, ALDH2; Mus musculus Aldh1a1, Aldh1a7, Aldh1b1, Aldh3a2, Aldh3b2, Aldh3b3, Aldh7a1, Aldh9a1, Aldh2; Saccharomyces cerevisiae S288C ALD2, ALD3, HFD1; Arabidopsis thaliana ALDH22A1, ALDH2B4, ALDH2B7, ALDH2C4, ALDH3F1, ALDH3H1, ALDH3I1, ALDH7B4; Bacillus subtilis subsp. subtilis str. 168 ywdH, aldX, dhaS, aldY]; phenylacetaldehyde dehydrogenase (EC 1.2.1.39) [Escherichia coli K-12 feaB]; aldehyde dehydrogenase [NAD(P)+] (EC 1.2.1.5) [Homo sapiens ALDH3A1, ALDH3B1; Mus musculus Aldh3a1, Aldh3b1; Saccharomyces cerevisiae S288C ALD4]; 4-hydroxyphenylacetaldehyde dehydrogenase (EC 1.2.1.53): 4-hydroxyphenylacetaldehyde + NAD+ + H2O = 4-hydroxyphenylacetate + NADH + H+
   note: see R02697 (NADPH); natural substrates
   ids: KEGG R02695; MetaCyc 1.2.1.53-RXN; BRENDA BR29412
- 4-hydroxyphenylacetate 3-monooxygenase (EC 1.14.14.9) [Bacillus subtilis subsp. subtilis str. 168 yoaI]: 4-hydroxyphenylacetate + FADH2 + O2 = 3,4-dihydroxyphenylacetate + FAD + H2O
   note: natural substrates
   ids: MetaCyc RXN-8505; BRENDA BR40424
Gene names in square brackets are Swiss-Prot proteins with that EC number.